Category: sodiumchannels
Organism: Homo sapiens
Source: Surfaceome, functional category of intercellular communication
Parent category: transporter

Members (10):
SCN10A, SCN11A, SCN1A, SCN2A, SCN3A, SCN4A, SCN5A, SCN7A, SCN8A, SCN9A